# processive 1,2-diacylglycerol beta-glucosyltransferase
KEGG ortholog K03429
Symbol: ugtP
EC: 2.4.1.315

## Reactions catalysed
  UDP-glucose + 1,2-Diacyl-sn-glycerol <=> UDP + 3-D-Glucosyl-1,2-diacylglycerol (R02689)
  3-D-Glucosyl-1,2-diacylglycerol + UDP-glucose <=> Diglucosyldiacylglycerol + UDP (R04377)
  UDP-D-glucose + 1,2-Diacyl-sn-glycerol <=> UDP + beta-Glc-DAG (R12898)
  UDP-D-glucose + beta-Glc-DAG <=> UDP + Glc2-DAG (R12899)

## Pathways
  Teichoic acid biosynthesis (map00552)
  Glycerolipid metabolism (map00561)
  Metabolic pathways (map01100)

## Functional classification
  KEGG Orthology (KO) > Brite Hierarchies > Protein families: metabolism > Glycosyltransferases
  Enzymes > 2. Transferases > 2.4  Glycosyltransferases > 2.4.1  Hexosyltransferases > 2.4.1.315  diglucosyl diacylglycerol synthase (1,6-linking)
  Glycosyltransferases > Glycolipid biosynthesis > Glycoglycerolipid
  Glycosyltransferases > Glycan extension > Glycolipid

## Genes in model organisms
  Bacillus subtilis subsp. subtilis 168: ugtP

## Cross-references
  COG: COG0707
  CAZy: GT28

## References
  Jorasch P et al. A UDP glucosyltransferase from Bacillus subtilis successively transfers up to four glucose residues to 1,2-diacylglycerol: expression of ypfP in Escherichia coli and structural analysis of its reaction products. Mol Microbiol 29:419-30 (1998) PMID:9720862
